EC 1.1.1.52: 3alpha-hydroxycholanate dehydrogenase (NAD+) (BRENDA)
Reaction: lithocholate + NAD+ = 3-oxo-5beta-cholan-24-oate + NADH + H+
Class: Oxidoreductases > Acting on the CH-OH group of donors > With NAD+ or NADP+ as acceptor
Synonyms: alpha-hydroxy-cholanate dehydrogenase, dehydrogenase, 3alpha-hydroxycholanate
MetaCyc pathways: bile acid 7alpha-dehydroxylation; bile acid 7beta-dehydroxylation; bile acids 3-O-epimerization; iso-bile acids biosynthesis I

Protein in Escherichia sp.: tentative identification: E. freundii [Hayaishi 1955]
Natural substrates and products in Escherichia sp.: 3alpha-hydroxy-5beta-cholanate + NAD+ <=> 3-oxo-5beta-cholanate + NADH [Hayaishi 1955]
Substrates and products in Escherichia sp.: 3alpha-hydroxy-5beta-cholanate + NAD+ <=> 3-oxo-5beta-cholanate + NADH (i.e. lithocholic acid) [Hayaishi 1955]; 3alpha-hydroxy-bis-norcholanic acid + NAD+ <=> 3-oxo-bis-norcholanic acid + NADH (oxidation at the same rate as hydroxycholanic acid) [Hayaishi 1955]; 3alpha-hydroxy-norcholanic acid + NAD+ <=> 3-oxo-norcholanic acid + NADH (oxidation at the same rate as hydroxycholanic acid) [Hayaishi 1955]; cholic acid + NAD+ <=> 7alpha,12alpha-dihydroxy-3-oxo-5beta-cholan-24-oic acid + NADH (oxidation at the same rate as hydroxycholanic acid) [Hayaishi 1955]; dehydrocholic acid + NADH <=> 3-hydroxy-7,12-dihydroxy-5beta-cholan-24-oic acid + NAD+ (i.e. 3,7,12-trioxocholan-24-oic acid) [Hayaishi 1955]; deoxycholic acid + NAD+ <=> 12alpha-hydroxy-3-oxo-5beta-cholan-24-oic acid + NADH + H+ (oxidation at the same rate as hydroxycholanic acid) [Hayaishi 1955]; no substrates: androsterone and tetrahydrocortisone, methylation of carboxyl group or reduction to alcohol inactivates [Hayaishi 1955]
Cofactors in Escherichia sp.: NAD+ (NADP+ cannot replace NAD+) [Hayaishi 1955]; NADH [Hayaishi 1955]
Activators (+) in Escherichia sp.: SH-groups are required for activity [Hayaishi 1955]
Localisation in Escherichia sp.: cytoplasm [Hayaishi 1955]
pH optimum in Escherichia sp.: 10.4 (oxidation, assay at) [Hayaishi 1955]
pH range in Escherichia sp.: oxidation proceeds at alkaline and reduction favorably at neutral pH-values [Hayaishi 1955]
Temperature optimum in Escherichia sp.: 26 °C (assay at) [Hayaishi 1955]
Purification in Escherichia sp.: partial [Hayaishi 1955]

References:
[Hayaishi 1955] Hayaishi, O.; Saito, Y.; Jakoby, W.B.; Stohlman, E.F. Reversible enzymatic oxidation of bile acids (1955), Arch. Biochem. Biophys., 56, 554-555.